Sulfur Compounds
Homo sapiens, Comparative Toxicogenomics Database, MeSH D013457

Interactions in context:
- GSTM1 gene polymorphism affects the susceptibility to Sulfur Compounds (PMID 15033463)
- GSTT1 gene polymorphism affects the susceptibility to Sulfur Compounds (PMID 15033463)
